MNXR170355: coenzyme F420:methanophenazine dehydrogenase

Reaction: oxidized coenzyme F420-(gamma-L-Glu)(n) + dihydromethanophenazine = reduced coenzyme F420-(gamma-L-Glu)(n) + methanophenazine
Not balanced or not checked.
Compounds:
- oxidized coenzyme F420-(gamma-L-Glu)(n) (MNXM1088840; rheaP:12939)
- dihydromethanophenazine (MNXM2014; chebi:50375), C37H52N2O, charge 0, SMILES CC(C)=CCC/C(C)=C/CC/C(C)=C/CC/C(C)=C/CCC(C)CCOC1=CC2=C(C=C1)NC1=CC=CC=C1N2
- reduced coenzyme F420-(gamma-L-Glu)(n) (MNXM1088898; rheaP:14378)
- methanophenazine (MNXM1933; chebi:29118), C37H50N2O, charge 0, SMILES CC(C)=CCC/C(C)=C/CC/C(C)=C/CC/C(C)=C/CCC(C)CCOC1=CC2=NC3=CC=CC=C3N=C2C=C1
EC numbers: 1.5.98.3 (coenzyme F420:methanophenazine dehydrogenase)

The same reaction in each source database:
- Rhea 54752: methanophenazine + reduced coenzyme F420-(gamma-L-Glu)(n) = dihydromethanophenazine + oxidized coenzyme F420-(gamma-L-Glu)(n) + H(+)
